Ortholog: prostaglandin E receptor 4
KEGG ortholog K04261
Symbol: PTGER4

[Pathways]
- Neuroactive ligand-receptor interaction (map04080)
- Efferocytosis (map04148)
- Inflammatory mediator regulation of TRP channels (map04750)
- Renin secretion (map04924)
- Human cytomegalovirus infection (map05163)
- Human papillomavirus infection (map05165)
- Pathways in cancer (map05200)

[Functional classification]
- KEGG Orthology (KO) > Brite Hierarchies > Protein families: signaling and cellular processes > G protein-coupled receptors
- G protein-coupled receptors > Rhodopsin family > Lipid > Prostaglandin

[Genes in model organisms]
- Homo sapiens (human): PTGER4
- Mus musculus (house mouse): Ptger4
- Rattus norvegicus (rat): Ptger4
- Danio rerio (zebrafish): ptger4b, ptger4c, ptger4a

[Cross-references]
- GO: 0004957

[References]
- Bastien L et al. Cloning, functional expression, and characterization of the human prostaglandin E2 receptor EP2 subtype. J Biol Chem 269:11873-7 (1994) PMID:8163486
